Insights Into the Molecular Mechanisms of Polycystic Kidney Diseases
Insights Into the Molecular Mechanisms of Polycystic Kidney Diseases. Valeriia Y. Vasileva, et al. Front Physiol. 2021;12:693130. PMC8456103, F4

Metabolic and mitochondria-mediated effects in PKD. (A) In mitochondria of the healthy cells, PDH converts pyruvate to acetyl-CoA. Acetyl-CoA is the main fuel for the TCA cycle, which produces NADH and succinate needed for OXPHOS to create ATP molecules. PPARα and PGC1α promote energy metabolism by affecting FAO and OXPHOS and help maintain normal mitochondrial biogenesis. PC1/PC2 complexes in cilia and mitochondria-associated membranes of the ER keep Ca2+ concentration level in range that is sufficient to successfully modulate mitochondrial metabolism, facilitate the work of TCA cycle enzymes, and affect ATP synthase activity. (B) In cystic cells, there is a Warburg shift in ATP production from OXPHOS to glycolysis. Overexpression of HIF-1α increases the expression of GLUT1, which allows more glucose molecules to pass into the cell. In addition, HIF-1α affects PDK1 that inhibits PDH and reduces conversion of pyruvate to acetyl-CoA. miR-17 inhibits PPARα and PGC1α, which decreases OXPHOS, FAO, and mitochondria biogenesis, and results in ROS production and mitochondrial swelling. In addition, the abnormalities of Ca2+ transport caused by PC1/PC2 dysfunction also decrease OXPHOS and TCA cycle efficacy, and PDH activity. The AMPK-ERK-mTOR pathway can be targeted to curtail mitochondrial metabolic abnormalities; metformin and other similar drugs can activate AMPK and (independently) suppress cAMP production, which also affects mitochondria. ERK1/2 inhibits AMPK activity and upregulates mTORC1, which then stimulates aerobic glycolysis, increases ATP production, and further inhibits AMPK. Abbreviations: pyruvate dehydrogenase (PDH), oxidative phosphorylation (OXPHOS), affecting fatty acid oxidation (FAO), AMP-activated protein Kinase (AMPK), extracellular signal-regulated kinase (ERK), mammalian target of rapamycin complex 1 (mTORC1), peroxisome proliferator-activated receptor-α (PPARα), peroxisome proliferator-activated receptor γ coactivator 1α (PGC1α), reactive oxygen species (ROS), pyruvate dehydrogenase kinase 1 (PDK1), hypoxia-inducible transcription factor-1α (HIF-1α). Green triangles denote a decrease in substance/protein, while red triangles denote an increase.
